Organism: Rubrobacter xylanophilus (strain DSM 9941 / JCM 11954 / NBRC 16129 / PRD-1)

Sub-pathway: allantoate from (S)-allantoin
Step 1 of 1: Allantoinase, gene allB (Rxyl_2845), UniProt Q1AS71, EC 3.5.2.5
  (S)-allantoin + H2O = allantoate + H(+) [RHEA:17029]
  Cofactors: Zn(2+)
  Function: Catalyzes the conversion of allantoin (5-ureidohydantoin) to allantoic acid by hydrolytic cleavage of the five-member hydantoin ring.
  Evidence for the pathway: by sequence model

Pathway: (S)-allantoin degradation (nitrogen metabolism) in Rubrobacter xylanophilus (strain DSM 9941 / JCM 11954 / NBRC 16129 / PRD-1).
